Organism: Synechococcus elongatus (strain ATCC 33912 / PCC 7942 / FACHB-805) (Anacystis nidulans R2)

Sub-pathway: CMP-3-deoxy-D-manno-octulosonate from 3-deoxy-D-manno-octulosonate and CTP
Step 1 of 1: 3-deoxy-manno-octulosonate cytidylyltransferase, gene kdsB (Synpcc7942_2290), UniProt Q31KU9, EC 2.7.7.38
  3-deoxy-alpha-D-manno-oct-2-ulosonate + CTP = CMP-3-deoxy-beta-D-manno-octulosonate + diphosphate [RHEA:23448]
  Location: Cytoplasm
  Evidence for the pathway: by sequence model

Pathway: CMP-3-deoxy-D-manno-octulosonate biosynthesis (nucleotide-sugar biosynthesis) in Synechococcus elongatus (strain ATCC 33912 / PCC 7942 / FACHB-805) (Anacystis nidulans R2).
